The role of COP1 in the GA signaling pathway
Beyond Light: Insights Into the Role of Constitutively Photomorphogenic1 in Plant Hormonal Signaling. Wenjing Wang, et al. Front Plant Sci. 2019;10:557. PMC6532413, F4

The role of COP1 in the GA signaling pathway. In the dark, high GA levels lead to a reduction of DELLA relieving the suppression of PIFs activity and promoting the expression of genes involved in skotomorphogenesis. At the same time, COP1 can reduce the accumulation of HY5 protein in the nucleus and prevent the expression of photomorphogenesis genes. In the light, confinement of COP1 to the cytoplasm induces accumulation of HY5 and a reduction in the GA levels. The decrease in GA content will also reduce the suppression of DELLA resulting in increased PIFs activity.

Automatic matches of the figure's words to Homo sapiens gene names (unchecked): COP1
